Reaction: H(+) (MNXM1) [side 1] + deacetoxycephalosporin C (MNXM2012) [side 2] + ADP (MNXM40333) [side 1] + phosphate (MNXM9) [side 1] = deacetoxycephalosporin C (MNXM2012) [side 1] + ATP (MNXM3) [side 1] + H2O (WATER) [side 1]
Mass and charge balanced. Transport between compartments.
Compounds:
- H(+) (MNXM1; mnx:PROTON), H, charge 1, SMILES [H+]
- deacetoxycephalosporin C (MNXM2012; chebi:58415), C14H18N3O6S, charge -1, SMILES CC1=C(C(=O)[O-])N2C(=O)[C@@H](NC(=O)CCC[C@@H]([NH3+])C(=O)[O-])[C@H]2SC1
- ADP (MNXM40333; chebi:456216), C10H12N5O10P2, charge -3, SMILES NC1=NC=NC2=C1N=CN2[C@@H]1O[C@H](COP(=O)([O-])OP(=O)([O-])[O-])[C@@H](O)[C@H]1O
- phosphate (MNXM9; chebi:43474), HO4P, charge -2, SMILES [H]OP(=O)([O-])[O-]
- ATP (MNXM3; chebi:30616), C10H12N5O13P3, charge -4, SMILES NC1=NC=NC2=C1N=CN2[C@@H]1O[C@H](COP(=O)([O-])OP(=O)([O-])OP(=O)([O-])[O-])[C@@H](O)[C@H]1O
- H2O (WATER; mnx:WATER), H2O, charge 0, SMILES [H]O[H]

The same reaction in each source database:
- ModelSEED: H2O [inside] + ATP [inside] + DAOC [inside] = ADP [inside] + Phosphate [inside] + H+ [inside] + DAOC [outside]

Names: xenobiotic-transporting ATPase; 3.6.3.44-RXN.ce.metaexp.DEACETOXYCEPHALOSPORIN-C_DEACETOXYCEPHALOSPORIN-C; ATP phosphohydrolase (steroid-exporting); ATP phosphohydrolase (xenobiotic-exporting); MDR protein; P-glycoprotein; PDR protein; multidrug-resistance protein; pleiotropic-drug-resistance protein; steroid-transporting ATPase
EC numbers: 3.6.3.44 (Transferred entry: 7.6.2.2)
Source identifiers: ModelSEED rxn18885
MetaNetX MNXR175187
